hexadecanedioyl-CoA + (R)-carnitine = O-hexadecanedioyl-L-carnitine + CoA
Rhea reaction RHEA:40283

Left side:
- hexadecanedioyl-CoA [hexadecanedioyl-CoA(5−)]: CHEBI:77085; formula C37H59N7O19P3S, charge -5; SMILES CC(C)(COP(=O)([O-])OP(=O)([O-])OC[C@H]1O[C@@H](n2cnc3c(N)ncnc32)[C@H](O)[C@@H]1OP(=O)([O-])[O-])[C@@H](O)C(=O)NCCC(=O)NCCSC(=O)CCCCCCCCCCCCCCC(=O)[O-]
- (R)-carnitine: CHEBI:16347; formula C7H15NO3, charge 0; SMILES C[N+](C)(C)C[C@H](O)CC(=O)[O-]
Right side:
- O-hexadecanedioyl-L-carnitine [O-hexadecanedioyl-L-carnitine(1−)]: CHEBI:77087; formula C23H42NO6, charge -1; SMILES C[N+](C)(C)C[C@@H](CC(=O)[O-])OC(=O)CCCCCCCCCCCCCCC(=O)[O-]
- CoA [coenzyme A(4−)]: CHEBI:57287; formula C21H32N7O16P3S, charge -4; SMILES CC(C)(COP(=O)([O-])OP(=O)([O-])OC[C@H]1O[C@@H](n2cnc3c(N)ncnc32)[C@H](O)[C@@H]1OP(=O)([O-])[O-])[C@@H](O)C(=O)NCCC(=O)NCCS
Reaction SMILES (left to right): CC(C)(COP(=O)([O-])OP(=O)([O-])OC[C@H]1O[C@@H](N2C=NC3=C2N=CN=C3N)[C@H](O)[C@@H]1OP(=O)([O-])[O-])[C@@H](O)C(=O)NCCC(=O)NCCSC(=O)CCCCCCCCCCCCCCC(=O)[O-].C[N+](C)(C)C[C@H](O)CC(=O)[O-]>>C[N+](C)(C)C[C@@H](CC(=O)[O-])OC(=O)CCCCCCCCCCCCCCC(=O)[O-].CC(C)(COP(=O)([O-])OP(=O)([O-])OC[C@H]1O[C@@H](N2C=NC3=C2N=CN=C3N)[C@H](O)[C@@H]1OP(=O)([O-])[O-])[C@@H](O)C(=O)NCCC(=O)NCCS
Status: approved, chemically balanced.
Specific form of: (R)-carnitine + an acyl-CoA = an O-acyl-(R)-carnitine + CoA (RHEA:45068)

Literature: PMID:2705528
